Regulated entity: Glycosylphosphatidylinositol-mannosyltransferase I complex
Type: complex
Organism: Homo sapiens
Identifier: SIGNOR-C712
Members: PIGM, PIGX

Curated causal relations that act on it:
- PIGM (GPI alpha-1,4-mannosyltransferase I, catalytic subunit) is a component of Glycosylphosphatidylinositol-mannosyltransferase I complex (complex).
  Evidence (PMID 15635094; Homo sapiens): Glycosyltransferases that mediate these reactions are ER-resident multitransmembrane proteins with common characteristics, forming a superfamily of >10 enzymes. Here, we report an essential component of glycosylphosphatidylinositol-mannosyltransferase I (GPI-MT-I), which transfers the first of the four mannoses in the GPI-anchor precursors. PIG-X Associates with and Stabilizes PIG-M
- PIGX (GPI alpha-1,4-mannosyltransferase I, stabilizing subunit) is a component of Glycosylphosphatidylinositol-mannosyltransferase I complex (complex).
  Evidence (PMID 15635094; Homo sapiens): Glycosyltransferases that mediate these reactions are ER-resident multitransmembrane proteins with common characteristics, forming a superfamily of >10 enzymes. Here, we report an essential component of glycosylphosphatidylinositol-mannosyltransferase I (GPI-MT-I), which transfers the first of the four mannoses in the GPI-anchor precursors. PIG-X Associates with and Stabilizes PIG-M